Pathway figure: Fulvestrant predominant metabolic pathway
Paper: Treating ER-positive breast cancer: a review of the current FDA-approved SERMs and SERDs and their mechanisms of action. Nayoung Kim, et al. Oncol Rev. 2025;19(NA). PMC12018393, F8
Text mining of the figure suggests these Homo sapiens genes: UGT1A3, UGT1A8, UGT1A4, SULT1A1

Caption: Fulvestrant predominant metabolic pathway. The major metabolite of fulvestrant, fulvestrant-3-sulfate conjugate, is highlighted in red. Fulvestrant glucuronidation at the 3-hydroxyl position and sulfate conjugation produces sulfated-fulvestrant, specifically the metabolite fulvestrant-3-sulfate conjugate. Another metabolite of fulvestrant, fulvestrant-17-sulfate conjugate, is also shown and is produced via fulvestrant glucuronidation at the −17 position and through sulfate conjugation. The 1A UDP-glucuronosyltransferase (UGT) enzyme family are involved in the metabolism of fulvestrant. The majority of fulvestrant is metabolized via UGT1A3 and UGT1A4 enzymes, which catalyze the glucuronidation of fulvestrant at the 3-hydroxyl position. UGT1A1 and UGT1A8 were also found to also play a minor role in the glucuronidation of fulvestrant. Further, fulvestrant can be converted to fulvestrant-17-glucuronide through the UGT1A8 enzyme. Fulvestrant is sulfated by sulfotransferase enzymes, namely SULT1A1, to produce sulfated-fulvestrant (153–155)
